MNXR199477: reaction in the MetaNetX namespace

Reaction: 10 GDP (MNXM1103285) + [alpha-D-Man-(1->6)]10-(Man9GlcNAc2-[protein] (MNXM1562584) + 10 H(+) (MNXM1) = 10 GDP-alpha-D-mannose (MNXM1104188) + Man9GlcNAc2-[protein]  (isomer 9A1,2,3,4B1,3) (MNXM743927)
Mass and charge balanced.
Compounds:
- GDP (MNXM1103285; chebi:58189), C10H12N5O11P2, charge -3, SMILES NC1=NC2=C(N=CN2[C@@H]2O[C@H](COP(=O)([O-])OP(=O)([O-])[O-])[C@@H](O)[C@H]2O)C(=O)N1
- [alpha-D-Man-(1->6)]10-(Man9GlcNAc2-[protein] (MNXM1562584; metacycM:10xMan-16-Man8GlcNAc2-proteins), C134H222N4O107*2, charge 0, SMILES [*]N[C@@H](CC(=O)NC1O[C@H](CO)[C@@H](O[C@@H]2O[C@H](CO)[C@@H](O[C@@H]3O[C@H](CO[C@H]4O[C@H](CO[C@H]5O[C@H](CO)[C@@H](O)[C@H](O)[C@@H]5O[C@H]5O[C@H](CO)[C@@H](O)[C@H](O)[C@@H]5O)[C@@H](O)[C@H](O[C@H]5O[C@H](CO[C@H]6O[C@H](CO[C@H]7O[C@H](CO[C@H]8O[C@H](CO[C@H]9O[C@H](CO[C@H]%10O[C@H](CO[C@H]%11O[C@H](CO[C@H]%12O[C@H](CO[C@H]%13O[C@H](CO[C@H]%14O[C@H](CO[C@H]%15O[C@H](CO)[C@@H](O)[C@H](O)[C@@H]%15O)[C@@H](O)[C@H](O)[C@@H]%14O)[C@@H](O)[C@H](O)[C@@H]%13O)[C@@H](O)[C@H](O)[C@@H]%12O)[C@@H](O)[C@H](O)[C@@H]%11O)[C@@H](O)[C@H](O)[C@@H]%10O)[C@@H](O)[C@H](O)[C@@H]9O)[C@@H](O)[C@H](O)[C@@H]8O)[C@@H](O)[C@H](O)[C@@H]7O)[C@@H](O)[C@H](O)[C@@H]6O)[C@@H](O)[C@H](O)[C@@H]5O)[C@@H]4O)[C@@H](O)[C@H](O[C@H]4O[C@H](CO[C@H]5O[C@H](CO)[C@@H](O)[C@H](O)[C@@H]5O)[C@@H](O)[C@H](O)[C@@H]4O[C@H]4O[C@H](CO)[C@@H](O)[C@H](O)[C@@H]4O[C@H]4O[C@H](CO)[C@@H](O)[C@H](O)[C@@H]4O)[C@@H]3O)[C@H](O)[C@H]2NC(C)=O)[C@H](O)[C@H]1NC(C)=O)C([*])=O
- H(+) (MNXM1; mnx:PROTON), H, charge 1, SMILES [H+]
- GDP-alpha-D-mannose (MNXM1104188; chebi:57527), C16H23N5O16P2, charge -2, SMILES NC1=NC2=C(N=CN2[C@@H]2O[C@H](COP(=O)([O-])OP(=O)([O-])O[C@H]3O[C@H](CO)[C@@H](O)[C@H](O)[C@@H]3O)[C@@H](O)[C@H]2O)C(=O)N1
- Man9GlcNAc2-[protein]  (isomer 9A1,2,3,4B1,3) (MNXM743927; metacycM:Man-16-Man8GlcNAc2-proteins), C74H122N4O57*2, charge 0, SMILES [*]N[C@@H](CC(=O)NC1O[C@H](CO)[C@@H](O[C@@H]2O[C@H](CO)[C@@H](O[C@@H]3O[C@H](CO[C@H]4O[C@H](CO[C@H]5O[C@H](CO)[C@@H](O)[C@H](O)[C@@H]5O[C@H]5O[C@H](CO)[C@@H](O)[C@H](O)[C@@H]5O)[C@@H](O)[C@H](O[C@H]5O[C@H](CO)[C@@H](O)[C@H](O)[C@@H]5O)[C@@H]4O)[C@@H](O)[C@H](O[C@H]4O[C@H](CO[C@H]5O[C@H](CO)[C@@H](O)[C@H](O)[C@@H]5O)[C@@H](O)[C@H](O)[C@@H]4O[C@H]4O[C@H](CO)[C@@H](O)[C@H](O)[C@@H]4O[C@H]4O[C@H](CO)[C@@H](O)[C@H](O)[C@@H]4O)[C@@H]3O)[C@H](O)[C@H]2NC(C)=O)[C@H](O)[C@H]1NC(C)=O)C([*])=O
EC numbers: 2.4.1

The same reaction in each source database:
- MetaCyc RXN-22687: 10 GDP-alpha-D-mannose + Man9GlcNAc2-[protein]  (isomer 9A1,2,3,4B1,3) => [alpha-D-Man-(1->6)]10-(Man9GlcNAc2-[protein] + 10 GDP + 10 H+
